Organism: Schizosaccharomyces pombe
Source: Gene Ontology annotations (PomBase)

Activated targets (1):
- mcs6 (SPBC19F8.07), transcription factor TFIIH associated cyclin-dependent protein kinase Mcs6: target of transcription coactivator activity, direct assay, during or as part of positive regulation of transcription initiation by RNA polymerase II, PMID 10625684

Regulon: med1 regulon
Regulator gene: SPAC2F7.04, mediator complex subunit Med1
